Curated chemical-gene interactions, Comparative Toxicogenomics Database
Organism: Homo sapiens

The compound results in increased expression of mRNA:
- ATF3, DNAJB4, GCLM, HSPA6 (PMID 23999411)
- AKR1C2, HMOX1, NQO1 (PMID 25724174)
- IL1A, IL1B (PMID 33715048)
- CXCL8 (PMID 21920952)

The compound results in increased activity of promoter:
- AKR1C2 (PMID 21195160)

The compound results in increased expression of protein:
- IL18 (PMID 23063874)

The compound results in increased secretion of protein:
- IL1B (PMID 33715048)

Effects on cell and tissue processes:
- the compound results in increased keratinocyte activation, in Keratinocytes, Cell Line (PMID 26796489)
- the compound results in increased positive regulation of transcription from RNA polymerase II promoter in response to oxidative stress, in Keratinocytes, Cell Line (PMID 26796489, 32335162)

Compound: 4-nitrobenzyl bromide (MeSH C027563)
